Deoxyribonucleotide salvage
Signed pathway graph from Reactome. Organism: Homo sapiens.
Genes (1): ADA

H2O activates or gives rise to (+) Deoxyguanosine; phosphate; NH3; deoxyinosine
deoxyadenosine activates or gives rise to (+) NH3; deoxyinosine; dAMP; ADP
ATP activates or gives rise to (+) dGMP; dAMP; ADP
PNPase homotrimer activates or gives rise to (+) 2-Deoxy-D-ribose 1-phosphate; guanine
5'-nucleotidase cytosolic II holoenzyme activates or gives rise to (+) phosphate
ADA activates or gives rise to (+) deoxyinosine
deoxyinosine activates or gives rise to (+) Purine-6-ol; 2-Deoxy-D-ribose 1-phosphate
adenosine kinase holoenzyme activates or gives rise to (+) ADP
deoxyguanosine kinase holoenzyme activates or gives rise to (+) ADP
Deoxyguanosine activates or gives rise to (+) dGMP; ADP; 2-Deoxy-D-ribose 1-phosphate; guanine
dGMP activates or gives rise to (+) Deoxyguanosine; phosphate
phosphate activates or gives rise to (+) Purine-6-ol; 2-Deoxy-D-ribose 1-phosphate; guanine